Organism: Mus musculus
Source: miRTarBase
Content: experimentally tested microRNA to target interactions; genes are those of the organism named

Weak evidence from HITS-CLIP聽, PMID 24038734 (1):
- Thbs1 (thrombospondin 1)

microRNA: hsa-miR-512-5p
